Cytochrome P450 3A5 (gene CYP3A5, UniProt P20815, HMDBP01554, locus 7q21.1); also called CYPIIIA5, Cytochrome P450 HLp2, Cytochrome P450-PCN3

Organism: Homo sapiens
EC: 1.14.14.1
Location: Peripheral membrane protein; Peripheral membrane protein; Endoplasmic reticulum membrane; Microsome membrane
General function: Involved in monooxygenase activity
Specific function: Cytochromes P450 are a group of heme-thiolate monooxygenases. In liver microsomes, this enzyme is involved in an NADPH-dependent electron transport pathway. It oxidizes a variety of structurally unrelated compounds, including steroids, fatty acids, and xenobiotics.
Domains: p450 (PF00067)

Reactions:
RH+reduced flavoprotein + Oxygen = ROH+oxidized flavoprotein + Water (experimental data)

Pathways:
Artemether Metabolism Pathway (SMP00651); Carbamazepine Metabolism Pathway (SMP00634); Chemical carcinogenesis - DNA adducts (map05204); Clopidogrel Action Pathway (SMP00260); Clopidogrel Metabolism Pathway (SMP00610); Drug metabolism - cytochrome P450 (map00982); Drug metabolism - other enzymes (map00983); Estrone Metabolism (SMP30880); Etoposide Action Pathway (SMP00442); Etoposide Metabolism Pathway (SMP00601); Fluoxetine Action Pathway (SMP00426); Fluoxetine Metabolism Pathway (SMP00646); Ifosfamide Action Pathway (SMP00448); Ifosfamide Metabolism Pathway (SMP00605); Irinotecan Action Pathway (SMP00433); Irinotecan Metabolism Pathway (SMP00600); Linoleic acid metabolism (map00591); Metabolism of xenobiotics by cytochrome P450 (map00980); Mycophenolic Acid Metabolism Pathway (SMP00652); Nevirapine Metabolism Pathway (SMP00642); Retinol Metabolism (SMP00074); Retinol metabolism (map00830); Steroid hormone biosynthesis (map00140); Tamoxifen Action Pathway (SMP00471); Tamoxifen Metabolism Pathway (SMP00606); Teniposide Action Pathway (SMP00443); Teniposide Metabolism Pathway (SMP00602); Vitamin A Deficiency (SMP00336)

Associated metabolites:
Heme; NADPH; Verapamil; Clopidogrel; Ketoconazole; Androstenedione; Formic acid; Estrone; Estradiol; NADP; Testosterone (PMID 19934256); Linoleic acid; Arachidonic acid; Parathion; Oxygen; Formaldehyde; Caffeine; all-trans-Retinoic acid; Paraxanthine; Valproic acid; Water; 5,6-Epoxy-8,11,14-eicosatrienoic acid; 8,9-Epoxyeicosatrienoic acid; Testosterone sulfate; Hydrogen sulfide; 19-Hydroxyandrost-4-ene-3,17-dione; 7a-Hydroxytestosterone; 19-Oxotestosterone; 6-Hydroxymelatonin; 15(S)-HPETE; 14,15-Epoxy-5,8,11-eicosatrienoic acid; 11,12-Epoxyeicosatrienoic acid; 16(R)-HETE; 11,12,15-THETA; 11H-14,15-EETA; 11,14,15-THETA; 9,10-Epoxyoctadecenoic acid; 12,13-EpOME; Codeine; Citalopram; 15H-11,12-EETA; 19-Oxoandrost-4-ene-3,17-dione; 19-Hydroxytestosterone; 19(S)-HETE; Fluvoxamine (PMID 19934256); Fluconazole; Erythromycin; Reserpine (PMID 19934256); Nelfinavir (PMID 19515014, 19934256); Indinavir (PMID 19515014, 19934256); Lovastatin (PMID 19515014); 12-Hydroxynevirapine (PMID 19515014); Ziprasidone; 3',4'-Dihydrodiol (PMID 19934256); Argatroban (PMID 19934256); Lidocaine; 4-ene-Valproic acid (PMID 19515014); Methadone; Terfenadine; Diltiazem (PMID 19934256); Nimodipine (PMID 19934256); Beclometasone dipropionate (PMID 19934256); Progesterone (PMID 19934256); Sorafenib; Nisoldipine; Alpha-hydroxyalprazolam (PMID 19515014, 19934256); Teniposide (PMID 19934256); Chloramphenicol; Quinine; Buspirone (PMID 15640381); Oxycodone (PMID 19934256); Flutamide (PMID 19934256); Cimetidine (PMID 19934256); Haloperidol (PMID 19934256); Ritonavir (PMID 19515014, 19934256); Lercanidipine; Erlotinib (PMID 19733976, 17575239); Ciprofloxacin; Nortriptyline (PMID 18359012); Vincristine (PMID 19934256); Carbamazepine (PMID 19934256); Voriconazole; Fluticasone propionate (PMID 16565171, 20707410); Ethosuximide (PMID 19934256); Cisapride (PMID 19934256); Chloroquine (PMID 19934256); N-desmethylimatinib (PMID 19515014, 19934256); Nicardipine (PMID 19934256); Astemizole; Trazodone; O-Desmethylverapamil (D-702) (PMID 19515014, 19934256); Aprepitant; N-Desmethyltamoxifen (PMID 19515014, 19934256); E-3179 (PMID 19934256); Midazolam (PMID 19934256, 12814972, 7826796, 11996015); Daunorubicin (PMID 12859862); Eplerenone; Amprenavir (PMID 19934256); Delavirdine; Norethindrone (PMID 19934256); Nateglinide; Pentamidine (PMID 12920490); Cortisol; Modafinil (PMID 19934256); 2-Oxoclopidogrel (PMID 19515014, 19934256); Irinotecan (PMID 19934256); Etoposide (PMID 19934256); Oxcarbazepine (PMID 19934256); Phenelzine (PMID 19934256); Sulfasalazine (PMID 19934256); Alfentanil (PMID 17554244, 15557344, 15731592, 19934256); Fentanyl (PMID 19934256); Disulfiram (PMID 19934256); Mifepristone (PMID 19934256); Oxazepam (PMID 19934256); Vardenafil (PMID 19934256); Tacrolimus (PMID 19934256); Sirolimus; Granisetron (PMID 19934256); Triazolam (PMID 19934256); Cocaine; Salmeterol; Zalcitabine (PMID 19934256); Zaleplon; Telithromycin; Felodipine; cis,trans-5'-Hydroxythalidomide (PMID 19515014); Rifampin (PMID 19934256); Nitrendipine; Praziquantel (PMID 19934256); Norfloxacin (PMID 19934256); Oxybutynin (PMID 19934256); Rosuvastatin (PMID 19934256); Pimozide; Quinacrine (PMID 19934256); Nifedipine (PMID 19934256); Dutasteride (PMID 19934256); Nefazodone (PMID 19934256); Cilostazol (PMID 10702888); Itraconazole; 3-Dechloroethylifosfamide (PMID 16702183, 19515014, 10348794); Domperidone; Rifapentine (PMID 19934256); Clarithromycin; Halofantrine (PMID 19934256); Levomethadyl Acetate; Paclitaxel; Saquinavir (PMID 19934256); Dexamethasone (PMID 19934256); Aripiprazole; Docetaxel; Dasatinib (PMID 19733976, 18556438); Lapatinib (PMID 18803986, 19733976); Paliperidone (PMID 11560868); Sunitinib; Troleandomycin (PMID 15557344); Udenafil (PMID 18308836); Temsirolimus; Saxagliptin (PMID 21651615, 21332626, 20690781); Artemether; Gestodene; Cabazitaxel

Gene Ontology:
Biological process: steroid metabolic process; oxidative demethylation; alkaloid catabolic process; drug catabolic process; xenobiotic metabolic process; small molecule metabolic process
Cellular component: endoplasmic reticulum membrane
Function: catalytic activity; transition metal ion binding; oxidoreductase activity; electron carrier activity; iron ion binding; monooxygenase activity; heme binding; binding; oxidoreductase activity, acting on paired donors, with incorporation or reduction of molecular oxygen, reduced flavin or flavoprotein as one donor, and incorporation of one atom of oxygen; metal ion binding; cation binding; ion binding
Molecular function: electron carrier activity; oxygen binding; iron ion binding; aromatase activity; heme binding; monooxygenase activity
Process: oxidation reduction; metabolic process

References:
PMID 15489334, PMID 12690205, PMID 12853948, PMID 11266076, PMID 15469410, PMID 2732228, PMID 2802615, PMID 8569713, PMID 7811260, PMID 8619878, PMID 11502729, PMID 12893984